Equation: an aromatic L-alpha-amino acid + 2-oxoglutarate = an aromatic oxo-acid + L-glutamate
Left side:
- an aromatic L-alpha-amino acid [aromatic L-α-amino acid zwitterion]: CHEBI:84824; formula C2H4NO2R, charge 0; SMILES *[C@H]([NH3+])C(=O)[O-]
- 2-oxoglutarate [2-oxoglutarate(2−)]: CHEBI:16810; formula C5H4O5, charge -2; SMILES O=C([O-])CCC(=O)C(=O)[O-]
Right side:
- an aromatic oxo-acid [aromatic 2-oxo monocarboxylic acid anion]: CHEBI:73309; formula C2O3R, charge -1; SMILES *C(=O)C(=O)[O-]
- L-glutamate [L-glutamate(1−)]: CHEBI:29985; formula C5H8NO4, charge -1; SMILES [NH3+][C@@H](CCC(=O)[O-])C(=O)[O-]
Reaction SMILES (left to right): *[C@H]([NH3+])C(=O)[O-].O=C([O-])CCC(=O)C(=O)[O-]>>*C(=O)C(=O)[O-].[NH3+][C@@H](CCC(=O)[O-])C(=O)[O-]
Status: approved, chemically balanced.
General form of 3 reaction(s):
- L-tryptophan + 2-oxoglutarate = indole-3-pyruvate + L-glutamate (RHEA:14093)
- L-tyrosine + 2-oxoglutarate = 3-(4-hydroxyphenyl)pyruvate + L-glutamate (RHEA:15093)
- L-phenylalanine + 2-oxoglutarate = 3-phenylpyruvate + L-glutamate (RHEA:25152)

Enzymes curated in Swiss-Prot (46 proteins, 41 organisms):
- Atropa belladonna (Belladonna) (Deadly nightshade): ArAT4 (A0A0D3LQY6; physiological direction left-to-right; experimental; PMID:25228340)
- Escherichia coli (strain K12): tyrB (P04693; experimental; PMID:19731276)
- Mycobacterium tuberculosis (strain ATCC 25618 / H37Rv): pat (P9WML5; experimental; PMID:26738801)
- Saccharomyces cerevisiae (strain ATCC 204508 / S288c) (Baker's yeast): ARO9 (P38840; experimental; PMID:6763508, PMID:9491082); ARO8 (P53090; experimental; PMID:9491082)
- Thermococcus litoralis (strain ATCC 51850 / DSM 5473 / JCM 8560 / NS-C): OCC_04335 (H3ZPL1; experimental; PMID:8125113); OCC_04737 (H3ZPU1; experimental; PMID:8125113)
- Corynebacterium diphtheriae (strain ATCC 700971 / NCTC 13129 / Biotype gravis): pat (P61004; by sequence model)
- Corynebacterium efficiens (strain DSM 44549 / YS-314 / AJ 12310 / JCM 11189 / NBRC 100395): pat (Q8FU28; by sequence model)
- Corynebacterium glutamicum (strain ATCC 13032 / DSM 20300 / JCM 1318 / BCRC 11384 / CCUG 27702 / LMG 3730 / NBRC 12168 / NCIMB 10025 / NRRL B-2784 / 534): pat (Q8NTT4; by sequence model)
- Corynebacterium glutamicum (strain R): pat (A4QAL4; by sequence model)
- Corynebacterium jeikeium (strain K411): pat (Q4JSJ5; by sequence model)
- Cutibacterium acnes (strain DSM 16379 / KPA171202) (Propionibacterium acnes): pat (Q6ABU3; by sequence model)
- Dictyostelium discoideum (Social amoeba): DDB_G0287711 (Q54K00); DDB_G0272014 (Q86AG8)
- Klebsiella pneumoniae: tyrB (O85746)
- Leifsonia xyli subsp. xyli (strain CTCB07): pat (Q6ABX6; by sequence model)
- Mycobacterium avium (strain 104): pat (A0Q9F3; by sequence model)
- Mycobacterium bovis (strain ATCC BAA-935 / AF2122/97): pat (Q7TVQ0; by sequence model)
- Mycobacterium bovis (strain BCG / Pasteur 1173P2): pat (A1KQA5; by sequence model)
- Mycobacterium bovis (strain BCG / Tokyo 172 / ATCC 35737 / TMC 1019): pat (C1AIM6; by sequence model)
- Mycobacterium marinum (strain ATCC BAA-535 / M): pat (B2HLJ8; by sequence model)
- Mycobacterium sp. (strain JLS): pat (A3Q7J9; by sequence model)
- Mycobacterium sp. (strain KMS): pat (A1UN51; by sequence model)
- Mycobacterium sp. (strain MCS): pat (Q1B1Z8; by sequence model)
- Mycobacterium tuberculosis (strain ATCC 25177 / H37Ra): pat (A5U9A1; by sequence model)
- Mycobacterium tuberculosis (strain CDC 1551 / Oshkosh): pat (P9WML4; by sequence model)
- Mycobacterium ulcerans (strain Agy99): pat (A0PVN0; by sequence model)
- Mycobacteroides abscessus (strain ATCC 19977 / DSM 44196 / CCUG 20993 / CIP 104536 / JCM 13569 / NCTC 13031 / TMC 1543 / L948) (Mycobacterium abscessus): pat (B1MFC0; by sequence model)
- Mycolicibacterium paratuberculosis (strain ATCC BAA-968 / K-10) (Mycobacterium paratuberculosis): pat (P61005; by sequence model)
- Mycolicibacterium smegmatis (strain ATCC 700084 / mc(2)155) (Mycobacterium smegmatis): pat (A0R5X8; by sequence model)
- Mycolicibacterium vanbaalenii (strain DSM 7251 / JCM 13017 / BCRC 16820 / KCTC 9966 / NRRL B-24157 / PYR-1) (Mycobacterium vanbaalenii): pat (A1TGS6; by sequence model)
- Nocardia farcinica (strain IFM 10152): pat (Q5Z3C0; by sequence model)
- Paracoccus denitrificans: tyrB (P95468)
- Pseudomonas aeruginosa (strain ATCC 15692 / DSM 22644 / CIP 104116 / JCM 14847 / LMG 12228 / 1C / PRS 101 / PAO1): phhC (P43336)
- Rhodococcus erythropolis (strain PR4 / NBRC 100887): pat (C0ZM44; by sequence model)
- Rhodococcus jostii (strain RHA1): pat (Q0S962; by sequence model)
- Rhodococcus opacus (strain B4): pat (C1B997; by sequence model)
- Salmonella typhimurium (strain LT2 / SGSC1412 / ATCC 700720): tyrB (P74861)
- Schizosaccharomyces pombe (strain 972 / ATCC 24843) (Fission yeast): SPAC56E4.03 (O14192); SPBC1773.13 (O94570); SPCC569.07 (Q9Y7S6)
- Streptomyces avermitilis (strain ATCC 31267 / DSM 46492 / JCM 5070 / NBRC 14893 / NCIMB 12804 / NRRL 8165 / MA-4680): pat (Q82FJ1; by sequence model)
- Streptomyces coelicolor (strain ATCC BAA-471 / A3(2) / M145): pat (Q9ZBY8; by sequence model)
- Streptomyces griseus subsp. griseus (strain JCM 4626 / CBS 651.72 / NBRC 13350 / KCC S-0626 / ISP 5235): pat (B1VP97; by sequence model)
- Thermobifida fusca (strain YX): pat (Q47KH1; by sequence model)

Literature: PMID:236311, PMID:8125113, PMID:19731276

Enzyme classification: EC 2.6.1.57, aromatic-amino-acid transaminase
Gene Ontology function: GO:0008793 aromatic-amino-acid:2-oxoglutarate transaminase activity
Cross-references: EcoCyc 2.6.1.57-RXN; MetaCyc 2.6.1.57-RXN; KEGG R03120
Rhea entry RHEA:17533.
